SK&F 10047
Rattus norvegicus, Comparative Toxicogenomics Database, MeSH C012134

SK&F 10047 results in decreased activity of protein:
- Ache (PMID 8961166)

Effects on cell and tissue processes:
- Haloperidol inhibits the reaction [SK&F 10047 promotes the reaction [Potassium Chloride results in increased positive regulation of acetylcholine secretion, neurotransmission]], in Hippocampus (PMID 15081388)
- SK&F 10047 promotes the reaction [Potassium Chloride results in increased positive regulation of acetylcholine secretion, neurotransmission], in Hippocampus (PMID 15081388)
